Organism: Homo sapiens

Regulation collected from pathway and interaction resources:
1. EGR1 (Early growth response protein 1) regulates transcription of [this gene product] [TransmiR; PMID 20811575]
2. TP53 (Cellular tumor antigen p53) induces transcription of [this gene product] [TransmiR; PMID 27216701]

Target: hsa-miR-149*
Identifier: MIMAT0004609